pien tze huang
Homo sapiens, Comparative Toxicogenomics Database, MeSH C539975

Pien tze huang results in decreased expression of mRNA:
- CCN2, KLF5, LLGL2, OLR1, PDGFRB (PMID 35947230)

Pien tze huang results in decreased expression of protein:
- CCN2, CDH2, MMP2, PDGFRB, VIM (PMID 35947230)

Pien tze huang results in increased expression of mRNA:
- ARRDC3 (PMID 35947230)

Pien tze huang results in increased expression of protein:
- CDH1 (PMID 35947230)

Interactions in context:
- pien tze huang results in decreased expression of and results in increased phosphorylation of YAP1 protein (PMID 35947230)

Effects on cell and tissue processes:
- pien tze huang results in increased apoptotic process, in Hepatocytes, Cell Line, Tumor (PMID 35947230)
- pien tze huang results in decreased cell chemotaxis, in Hepatocytes, Cell Line, Tumor (PMID 35947230)
- YAP1 protein inhibits the reaction [pien tze huang results in decreased cell chemotaxis], in Hepatocytes, Cell Line, Tumor (PMID 35947230)
- pien tze huang results in decreased cell migration, in Hepatocytes, Cell Line, Tumor (PMID 35947230)
- YAP1 protein inhibits the reaction [pien tze huang results in decreased cell migration], in Hepatocytes, Cell Line, Tumor (PMID 35947230)
- pien tze huang results in decreased cellular metabolic process, in Hepatocytes, Cell Line, Tumor (PMID 35947230)
- pien tze huang results in increased cellular metabolic process, in Hepatocytes, Cell Line (PMID 35947230)
- pien tze huang results in decreased wound healing, spreading of cells, in Hepatocytes, Cell Line, Tumor (PMID 35947230)
